Data on one enzyme class from the literature (BRENDA) (part 3 of 12)
Reaction: palmitoyl-CoA + L-carnitine = CoA + L-palmitoylcarnitine

Substrates and products:
- activity with unsaturated fatty acyl-CoA substrates is significantly higher or trended higher than that with their saturated counterparts of the same chain length, and activity is higher with shorter fatty acyl-CoAs for a given number of double bonds. The pattern of substrate preference is not different between captive white-throated sparrows in a migratory or non-migratory state; Zonotrichia albicollis [Price 2011]
- acyl-CoA binding protein ACBP forms binary complexes with acyl-CoA and possibly transfers acyl-CoA to CPT I, CPT I induces conformational changes in ACBP leading to release of acyl-CoA; Rattus norvegicus [Abo-Hashema 2001]
- isoform CPT2 is active with medium and long-chain acyl-CoA esters, whereas virtually no activity is found with short- and very long-chain acyl-CoAs or with branched-chain amino acid oxidation intermediates. Trans-2-enoyl-CoA intermediates are poor substrates, too. Isoform CPT2 is able to reverse its physiological mechanism for medium and long-chain acyl-CoAs contributing to the abnormal acylcarnitines profiles characteristic of most mitochondrial fatty acid beta-oxidation disorders; Homo sapiens [Violante 2010]
- isozyme CPT1c is inert; Rattus norvegicus [Hada 2014]
- no activity with 2,6-dimethylheptanoyl-CoA; Homo sapiens [Violante 2013a]
- no substrates are: isovaleryl-CoA, isobutyryl-CoA, acetoacetyl-CoA, DL-3-hydroxybutyryl-CoA, 3-hydroxyisobutyryl-CoA, 2-methylacetoacetyl-CoA, methylcrotonyl-CoA, glutaryl-CoA, 3-hydroxy-3-methylglutaryl-CoA, 2-methylbutyryl-CoA, 2-methyl-3-hydroxybutyryl-CoA; Homo sapiens [Violante 2010]
- the brain-specific isozyme CPT1c has a unique function or activation mechanism, and does not catalyze acyl transfer from various fatty acyl-CoAs to carnitine, no activity with diverse acyl-CoAs, overview; Mus musculus [Wolfgang 2006]
- the branched chain fatty acid CoA-thioesters pristanoyl-CoA and phytanoyl-CoA, i.e. 2,6,10,14-tetramethylhexadecanoyl-CoA and 3,7,11,15-tetramethylhexadecanoyl-CoA, are no substrates in vivo, since they cannot be transported into mitochondria of liver; Rattus norvegicus [Singh 1995]
- 4,8-dimethylnonanoyl-CoA + L-carnitine -> ?; Homo sapiens [Violante 2013a]
- 4,8-dimethylnonanoyl-CoA + L-carnitine -> CoA + 4,8-dimethylnonanoyl-L-carnitine; Homo sapiens [Violante 2010]
- acetyl-CoA + L-carnitine -> CoA + L-acetylcarnitine; Bos taurus [Ramsay 1987]
- acyl-CoA + L-carnitine -> CoA + L-acylcarnitine; Gallus gallus, Rattus norvegicus, Mus musculus, Homo sapiens [Ishii 1985, De Vries 1997, Brown 1997, Haap 2002, McGarry 2000]
- acyl-CoA + L-carnitine -> CoA + L-acylcarnitine (CPT I unlike CPT II requires membrane integrity for catalytic function); Rattus norvegicus [Lund 1987]
- acyl-CoA + L-carnitine -> CoA + L-acylcarnitine (CPT II requires preincubation with CoA-SH for manifestation of catalytic activity); Rattus norvegicus [Kopec 1973]
- acyl-CoA + L-carnitine -> CoA + L-acylcarnitine (CPT II shows greater chain-length substrate specificity for transfer of long chain fatty acyl groups from (-)-acylcarnitine derivatives to CoA-SH with greatest activity being obtained in the transfer of stearoyl and palmitoyl groups); Rattus norvegicus [Kopec 1973]
- acyl-CoA + L-carnitine -> CoA + L-acylcarnitine (activity with different substrates of wild-type CPT I with and without gamma-linoleic acid treatment); Rattus norvegicus [Colquhoun 2002]
- acyl-CoA + L-carnitine -> CoA + L-acylcarnitine (effect of octylglucoside and Triton X-100 on specificity); Bos taurus [Fiol 1988]
- acyl-CoA + L-carnitine -> CoA + L-acylcarnitine (isozyme CPT II catalyzes the reaction only in the direction towards long-chain fatty acyl-CoA formation, CPT I catalyzes reaction in both directions); Rattus norvegicus [Kopec 1973]
- acyl-CoA + L-carnitine -> CoA + L-acylcarnitine (overview: activity towards long-chain polyunsaturated fatty acids and their CoA esters); Rattus norvegicus [Gavino 1991]
- acyl-CoA + L-carnitine -> CoA + L-acylcarnitine (substrate specificity); Bos taurus, Homo sapiens, Rattus norvegicus, Sus scrofa [Ramsay 1987, Ramsay 1991, Gavino 1991, Schmidt 1998]
- acyl-CoA + L-carnitine -> CoA + L-acylcarnitine (substrate specificity at early developmental stages in skeletal muscle); Sus scrofa [Schmidt 1998]
- acyl-CoA + L-carnitine <=> CoA + L-acylcarnitine; Rattus norvegicus, Bos taurus, Homo sapiens [Halperin 1979, Murthy 1990b, Brosnan 1973, Finocchiaro 1990, Declercq 1987, Kashfi 1994, Eaton 2001]
- acyl-CoA + L-carnitine <=> CoA + L-acylcarnitine (C4 to C18 acyl-CoAs); Pisum sativum [Masterson 2000]
- acyl-CoA + L-carnitine <=> CoA + L-acylcarnitine (C4 to C18 acyl-CoAs; product: reverse reaction: acyl-CoA substrates are C4 to C18 acylcarnitines); Gallus gallus [Ishii 1987]
- acyl-CoA + L-carnitine <=> CoA + L-acylcarnitine (preference for desaturated long-chain acyl CoAs); Pisum sativum [Masterson 2000]
- acyl-CoA + L-carnitine <=> CoA + L-acylcarnitine (product: reverse reaction with palmitoylcarnitine); Bos taurus [Halperin 1979]
- acyl-CoA + L-carnitine <=> CoA + L-acylcarnitine (product: reverse reaction: myristoylcarnitine); Bos taurus [Halperin 1979]
- acyl-CoA + L-carnitine <=> CoA + L-acylcarnitine (substrate specificity); Bos taurus, Rattus norvegicus, Pisum sativum [Ramsay 1987, Miyazawa 1983, Masterson 2000]
- acyl-CoA + L-carnitine <=> CoA + L-acylcarnitine (substrate specificity; product: reverse reaction: acyl-CoA substrates are C4 to C18 acylcarnitines); Gallus gallus [Ishii 1987]
- acyl-CoA + L-carnitine substrate specificity; products: CoA + L-acylcarnitine; Gallus gallus [Ishii 1985]
- arachidoyl-CoA + L-carnitine -> CoA + L-arachidoylcarnitine; Homo sapiens [Ramsay 1991]
- butyryl-CoA + L-carnitine -> CoA + L-butyrylcarnitine; Bos taurus, Gallus gallus [Ramsay 1987, Ishii 1985]
- decanoyl-CoA + L-carnitine -> CoA + L-decanoylcarnitine; Bos taurus, Rattus norvegicus, Homo sapiens [Ramsay 1987, Chung 1992, Kerner 1990, Violante 2010]
- decanoyl-CoA + L-carnitine -> CoA + L-decanoylcarnitine (best substrate); Homo sapiens [Ramsay 1991]
- decanoyl-CoA + L-carnitine <=> CoA + L-decanoylcarnitine; Homo sapiens, Bos taurus [Finocchiaro 1990, Nic a'Bhaird 1998]
- decanoyl-CoA + L-carnitine <=> CoA + L-decanoylcarnitine (best substrate); Bos taurus [Clarke 1981]
- docosanhexaenoyl-CoA + L-carnitine -> CoA + L-docosanhexaenoylcarnitine; Rattus norvegicus [Abo-Hashema 2001]
- dodecanoyl-CoA + L-carnitine -> CoA + L-dodecanoylcarnitine; Homo sapiens [Violante 2010]
- erucoyl-CoA + L-carnitine -> CoA + L-erucoylcarnitine; Homo sapiens [Ramsay 1991]
- hexanoyl-CoA + L-carnitine -> CoA + L-hexanoylcarnitine; Bos taurus [Ramsay 1987]
- hexanoyl-CoA + L-carnitine <=> CoA + L-hexanoylcarnitine; Bos taurus, Homo sapiens [Clarke 1981, Finocchiaro 1990]
- L-carnitine + palmitoyl-CoA -> L-palmitoylcarnitine + CoA; Homo sapiens, Rattus norvegicus, Macrobrachium borellii, Oncorhynchus mykiss, Sus scrofa, Drosophila melanogaster [Yamazaki 2008, Matsuo 2010, Akkaoui 2009, Lavarias 2009, Morash 2009, Relat 2009, Yao 2008, Price 2010, Sharma 2010, Lin 2010]
- lauroyl-CoA + L-carnitine -> CoA + L-lauroylcarnitine; Bos taurus, Gallus gallus, Homo sapiens [Ramsay 1987, Ishii 1985, Violante 2010]
- lauroyl-CoA + L-carnitine <=> CoA + L-lauroylcarnitine; Homo sapiens [Finocchiaro 1990]
- lauroyl-CoA + L-carnitine <=> CoA + L-lauroylcarnitine (best substrate); Bos taurus [Clarke 1981]
- linoleoyl-CoA + L-carnitine -> CoA + L-linoleoylcarnitine; Homo sapiens [Ramsay 1991]
- linoleoyl-CoA + L-carnitine <=> CoA + L-linoleoylcarnitine (preference for); Pisum sativum [Masterson 2000]
- myristoyl-CoA + L-carnitine -> CoA + L-myristoylcarnitine; Bos taurus, Homo sapiens [Clarke 1981, Halperin 1979, Violante 2010]
- myristoyl-CoA + L-carnitine -> CoA + L-myristoylcarnitine (best substrate); Bos taurus [Ramsay 1987]
- myristoyl-CoA + L-carnitine <=> CoA + L-myristoylcarnitine; Homo sapiens [Finocchiaro 1990]
- octanoyl-CoA + L-carnitine -> CoA + L-octanoylcarnitine; Gallus gallus, Homo sapiens [Ishii 1985, Violante 2010]
- octanoyl-CoA + L-carnitine <=> CoA + L-octanoylcarnitine; Bos taurus, Homo sapiens [Clarke 1981, Finocchiaro 1990]
- oleoyl-CoA + L-carnitine -> CoA + L-oleoylcarnitine; Rattus norvegicus [Abo-Hashema 2001]
- oleoyl-CoA + L-carnitine -> CoA + L-oleoylcarnitine (activity is 264% higher than with stearoyl-CoA); Zonotrichia albicollis [Price 2011]
- palmitoleoyl-CoA + L-carnitine -> CoA + L-palmitoleoylcarnitine (activity is 47% higher than with palmitoyl-CoA); Zonotrichia albicollis [Price 2011]
- palmitoyl-CoA + DL-carnitine <=> CoA + DL-palmitoylcarnitine; Pisum sativum [Masterson 2000]
- palmitoyl-CoA + L-carnitine -> CoA + L-palmitoylcarnitine; Rattus norvegicus, Bos taurus, Valanga nigricornis, Homo sapiens, Gallus gallus, Sus scrofa, Ovis aries, Canis lupus familiaris, Mus musculus, Mus musculus C57/BL6J, Zonotrichia albicollis, Larimichthys crocea [Morillas 2001, Fiol 1984, Derrick 1986, Lee 1983, Zierz 1987, Ishii 1985, Ramsay 1991, Kashfi 1991, Paulson 1984, Saggerson 1982, McCormick 1983a, Lund 1987, Kopec 1973, Woldegiorgis 1985, Singh 1995, Johnson 1995, Prip-Buus 1998, Jackson 2000, Nicot 2001, Colquhoun 2002, McGarry 2000, Zhu 2003, Dai 2003, Price 2003, Relat 2004]
- palmitoyl-CoA + L-carnitine -> CoA + L-palmitoylcarnitine; further papers [Napal 2003, Morillas 2003, Lin 2003, Tamaoki 2002, Shin 2006, Liu 2005, Ratheiser 1991, Violante 2010, Price 2011, Wang 2019, Motlagh 2016]
- palmitoyl-CoA + L-carnitine -> CoA + L-palmitoylcarnitine (chimeric L-CPT I with exchanged C-terminals between pig and rat enzymes); Rattus norvegicus, Sus scrofa [Nicot 2002]
- palmitoyl-CoA + L-carnitine -> CoA + L-palmitoylcarnitine (deuterium-labeled L-carnitine substrate); Mus musculus, Homo sapiens, Rattus norvegicus [Bentebibel 2006]
- palmitoyl-CoA + L-carnitine -> CoA + L-palmitoylcarnitine (the enzyme catalyzes the transfer of an acyl-CoA moiety from a long-chain acyl-CoA ester to carnitine to form acylcarnitine); Homo sapiens [Bruce 2007]
- palmitoyl-CoA + L-carnitine <=> CoA + L-palmitoylcarnitine; Bos taurus, Rattus norvegicus, Gallus gallus, Homo sapiens [Clarke 1981, Miyazawa 1983, Halperin 1979, Ishii 1987, Gandour 1988, Brosnan 1973, Pande 1986, Finocchiaro 1990, Declercq 1987, Kopec 1973, Kashfi 1994, De Vries 1997, Hertel 1999]
- palmitoyl-CoA + L-carnitine <=> CoA + L-palmitoylcarnitine (best substrate); Bos taurus [Ramsay 1987]
- stearoyl-CoA + L-carnitine -> CoA + L-stearoylcarnitine; Bos taurus, Homo sapiens, Rattus norvegicus, Zonotrichia albicollis [Ramsay 1987, Ramsay 1991, Singh 1995, Price 2011]
- stearoyl-CoA + L-carnitine <=> CoA + L-stearoylcarnitine; Homo sapiens [Finocchiaro 1990]
- trans-2-hexadecenoyl-CoA + L-carnitine -> CoA + trans-2-hexadecenoyl-L-carnitine; Homo sapiens [Violante 2010]

Metals and ions:
- KCl (high above micellar concentrations increase conversion of palmitoylcarnitine to palmitoyl-CoA by facilitating the removal of palmitoyl-CoA from the enzyme surface); Rattus norvegicus [Pande 1986]
- KCl activates peroxisomal enzyme; Gallus gallus [Ishii 1985]
- KCN; Rattus norvegicus [Doh 2005]
- Mg2+; Rattus norvegicus [Doh 2005]

Activators (+):
- clofibrate induces the enzyme expression in transfected Huh-7 cells; Homo sapiens [Shin 2006]
- C-75 (i.e. 3-carboxy-4-alkyl-2-methylenebutyrolactone, physiologic enzyme stimulation, regulatory effects, overview); Homo sapiens [Kuhajda 2007]
- C-75 (i.e. 3-carboxy-4-alkyl-2-methylenebutyrolactone, physiologic enzyme stimulation, the stimulation reduces food consumption and weight, regulatory effects, overview); Rattus norvegicus [Kuhajda 2007]
- C75 (a potential drug for the treatment of obesity, a competitive, irreversible inhibitor of fatty acid synthase, and a malonyl-CoA analogue that antagonizes the allosteric inhibitory effect of malonyl-CoA on CPT I); Mus musculus, Homo sapiens, Rattus norvegicus [Bentebibel 2006]
- carbacyclin (carbacyclin induces CPT-1 mRNA expression through peroxisome proliferator-activated receptor, PPAR); Mus musculus, Rattus norvegicus [Kuroda 2007]
- cardiolipin (inhibits conversion of palmitoylcarnitine to palmitoyl-CoA, stimulates palmitoylcarnitine formation); Rattus norvegicus [Pande 1986]
- cholate (activates only CPTi); Rattus norvegicus [Murthy 1987]
- daidzein; Mus musculus [Shin 2006]
- daidzein (activates 5.5fold, induces the enzyme expression); Homo sapiens [Shin 2006]
- di(2-ethyl-hexyl)phtalate; Rattus norvegicus [Miyazawa 1983]
- genistein; Mus musculus [Shin 2006]
- genistein (activates 3fold alone, and about 6fold in concert with L-carnitine, induces the enzyme expression); Homo sapiens [Shin 2006]
- L-carnitine; Mus musculus [Shin 2006]
- L-carnitine (activates 3fold alone, and about 6fold in concert with genistein, induces the enzyme expression); Homo sapiens [Shin 2006]
- liothyronine; Rattus norvegicus [Sadana 2007]
- octyl glucoside (only CPTi); Rattus norvegicus [Murthy 1987]
- palmitoylcarnitine (high above micellar concentrations increase conversion of palmitoylcarnitine to palmitoyl-CoA by facilitating the removal of palmitoyl-CoA from the enzyme surface); Rattus norvegicus [Pande 1986]
- PGC-1beta (peroxisome proliferator activated receptor gamma coactivator); Rattus norvegicus [Sadana 2007]
- Phosphatidylcholine liposomes (high above micellar concentrations increase conversion of palmitoylcarnitine to palmitoyl-CoA by facilitating the removal of palmitoyl-CoA from the enzyme surface); Rattus norvegicus [Pande 1986]
- Phosphatidylcholine liposomes (only CPTi); Rattus norvegicus [Murthy 1987]
- Phospholipids (e.g. phosphatidylcholine, cardiolipin, stimulate); Rattus norvegicus [Woldegiorgis 1985]
- Proteins (e.g. albumin, fatty acid-binding protein, lambda-globulin, stimulate); Rattus norvegicus [Woldegiorgis 1985]
- salicylic acid (activates best at 20 mM, pH changes); Rattus norvegicus [McCormick 1983a]
- Triton X-100 (only CPTi); Rattus norvegicus [Murthy 1987]
- Tween 20 (activates only CPTi); Rattus norvegicus [Murthy 1987]
- Tween 20 activates peroxisomal enzyme; Gallus gallus [Ishii 1985]

Enzyme: EC 2.3.1.21: carnitine O-palmitoyltransferase.

References:
[Morillas 2001] Morillas, M.; Gomez-Puertas, P.; Roca, R.; Serra, D.; Asins, G.; Valencia, A.; Hegardt, F.G. Structural model of the catalytic core of carnitine palmitoyltransferase I and carnitine octanoyltransferase (COT). Mutation of CPT 1 histidine 473 and alanine 381 and COT alanine 238 impairs the catalytic activity (2001), J. Biol. Chem., 276, 45001-45008.
[Fiol 1984] Fiol, C.J.; Bieber, L.L. Sigmoid kinetics of purified beef heart mitochondrial carnitine palmitoyltransferase. Effect of pH and malonyl-CoA (1984), J. Biol. Chem., 259, 13084-13088.
[Derrick 1986] Derrick, J.P.; Tubbs, P.K.; Ramsay, R.R. Purification and properties of an easily solubilized L-carnitine palmitoyltransferase from beef liver mitochondria (1986), Biochem. Soc. Trans., 14, 698.
[Clarke 1981] Clarke, P.R.H.; Bieber, L.L. Isolation and purification of mitochondrial carnitine octanoyltransferase activities from beef heart (1981), J. Biol. Chem., 256, 9861-9868.
[Ramsay 1987] Ramsay, R.R.; Derrick, J.P.; Friend, A.S.; Tubbs, P.K. Purification and properties of the soluble carnitine palmitoyltransferase from bovine liver mitochondria (1987), Biochem. J., 244, 271-278.
[Miyazawa 1983] Miyazawa, S.; Ozaka, H.; Osumi, T.; Hashiomoto, T. Purification and properties of carnitine octanoyltransferase and carnitine palmitoyltransferase from rat liver (1983), J. Biochem., 94, 529-542.
[Fiol 1988] Fiol, C.J.; Bieber, L.L. Effects of octylglucoside and Triton X-100 on the kinetics and specificity of carnitine palmitoyltransferase (1988), Lipids, 23, 120-125.
[Lee 1983] Lee, C.W.; Tan, C.H. Hexokinase and carnitine palmitoyltransferase activities in flight muscles of grashopper Valanga nigricornis (Burm.) (1983), Comp. Biochem. Physiol. B, 74, 791-792.
[Zierz 1987] Zierz, S.; Engel, A.G. Different sites of inhibition of carnitine palmitoyltransferase by malonyl-CoA, and by acetyl-CoA and CoA, in human skeletal muscle (1987), Biochem. J., 245, 205-209.
[Ishii 1985] Ishii, S.; Ishii, H.; Suga, T. The presence of peroxisomal carnitine palmitoyltransferase in chick embryo liver (1985), J. Biochem., 98, 747-755.
[Murthy 1987] Murthy, M.S.R.; Pande, S.V. Some differences in the properties of carnitine palmitoyltransferase activities of the mitochondrial outer and inner membranes (1987), Biochem. J., 248, 727-733.
[Halperin 1979] Halperin, M.L.; Pande, S.V. Fatty acyl group transport into mitochondria: carnitine palmitoyl transferases EC 2.3.1.23 and the carnitine-acylcarnitine translocase (1979), Methods Enzymol., 56, 368-378.
[Ramsay 1991] Ramsay, R.R.; Mancinelli, G.; Arduini, A. Carnitine palmitoyltransferase in human erythrocyte membrane. Properties and malonyl-CoA sensitivity (1991), Biochem. J., 275, 685-688.
[Chung 1992] Chung, C.H.; Woldegiorgis, G.; Dai, G.; Shrago, E.; Bieber, L.L. Conferral of malonyl coenzyme A sensitivity to purified rat heart mitochondrial carnitine palmitoyltransferase (1992), Biochemistry, 31, 9777-9783.
[Kerner 1990] Kerner, J.; Bieber, L. Isolation of a malonyl-CoA-sensitive CPT/beta-oxidation enzyme complex from heart mitochondria (1990), Biochemistry, 29, 4326-4334.
[Gavino 1991] Gavino, G.R.; Gavino, V.C. Rat liver outer mitochondrial carnitine palmitoyltransferase activity towards long-chain polyunsaturated fatty acids and their CoA esters (1991), Lipids, 26, 266-270.
[Murthy 1990b] Murthy, M.S.R.; Ramsay, R.R.; Pande, S.V. Carnitine analogues and carnitine palmitoyltransferases (1990), Biochem. Soc. Trans., 18, 604-605.
[Ishii 1987] Ishii, S.; Ishii, H.; Watanabe, T.; Suga, T. Purification and properties of peroxisomal carnitine palmitoyltransferase in chick embryo liver (1987), Biochim. Biophys. Acta, 924, 530-542.
[Gandour 1988] Gandour, R.D.; Colucci, W.J.; Stelly, T.C.; Brady, P.S.; Brady, L.J. Hemipalmitoylcarnitinium, a strong competitive inhibitor of purified hepatic carnitine palmitoyltransferase (1988), Arch. Biochem. Biophys., 267, 515-520.
[Kashfi 1991] Kashfi, K.; Cook, G.A. Malonyl-CoA inhibits proteolysis of carnitine palmitoyltransferase (1991), Biochem. Biophys. Res. Commun., 178, 600-605.
[Brosnan 1973] Brosnan, J.T.; Kopec, B.; Fritz, I.B. The localization of carnitine palmitoyltransferase on the inner membrane of bovine liver mitochondria (1973), J. Biol. Chem., 248, 4075-4082.
[Paulson 1984] Paulson, D.J.; Ward, K.M.; Shug, A.L. Malonyl CoA inhibition of carnitine palmityltransferase in rat heart mitochondria (1984), FEBS Lett., 176, 381-384.
[Pande 1986] Pande, S.V.; Murthy, M.S.R.; Noel, H. Differential effects of phosphatidylcholine and cardiolipin on carnitine palmitoyltransferase activity (1986), Biochim. Biophys. Acta, 877, 223-230.
[Saggerson 1982] Saggerson, E.D.; Carpenter, C.A. Sensitivity of brown-adipose-tissue carnitine palmitoyltransferase to inhibition by malonyl-CoA (1982), Biochem. J., 204, 373-375.
[McCormick 1983a] McCormick, K.; Notar-Francesco, V.J. Importance of albumin binding in the assay for carnitine palmitoyltransferase (1983), Biochem. J., 216, 495-498.
[Finocchiaro 1990] Finocchiaro, G.; Colombo, I.; DiDonato, S. Purification, characterization and partial amino acid sequences of carnitine palmitoyl-transferase from human liver (1990), FEBS Lett., 274, 163-166.
[Declercq 1987] Declercq, P.E.; Falck, J.R.; Kuwajima, M.; Tyminski, H.; Foster, D.W.; McGarry, J.D. Characterization of the mitochondrial carnitine palmitoyltransferase enzyme system. I. Use of inhibitors (1987), J. Biol. Chem., 262, 9812-9821.
[Lund 1987] Lund, H. Carnitine palmitoyltransferase: characterization of a labile detergent-extracted malonyl-CoA-sensitive enzyme from rat liver mitochondria (1987), Biochim. Biophys. Acta, 918, 67-75.
[Kopec 1973] Kopec, B.; Fritz, I.B. Comparison of properties of carnitine palmitoyltransferase I with those of carnitine palmitoyltransferase II, and preparation of antibodies to carnitine palmitoyltransferases (1973), J. Biol. Chem., 248, 4069-4074.
[Woldegiorgis 1985] Woldegiorgis, G.; Bremer, J.; Shrago, E. Substrate inhibition of carnitine palmitoyltransferase by palmitoyl-CoA and activation by phospholipids and proteins (1985), Biochim. Biophys. Acta, 837, 135-140.
[Kashfi 1994] Kashfi, K.; Mynatt, R.L.; Cook, G.A. Hepatic carnitine palmitoyltransferase-I has two independent inhibitory binding sites for regulation of fatty acid oxidation (1994), Biochim. Biophys. Acta, 1212, 245-252.
[Singh 1995] Singh, H.; Poulos, A. Substrate specificity of rat liver mitochondrial carnitine palmitoyl transferase I: evidence against alpha-oxidation of phytanic acid in rat liver mitochondria (1995), FEBS Lett., 359, 179-183.
[Johnson 1995] Johnson, T.M.; Mann, W.R.; Dragland, C.J.; Anderson, R.C.; Nemecek, G.M.; Bell, P.A. Over-expression and characterization of active recombinant rat liver carnitine palmitoyltransferase II using baculovirus (1995), Biochem. J., 309, 689-693.
[De Vries 1997] De Vries, Y.; Arvidson, D.N.; Waterham, H.R.; Cregg, J.M.; Woldegiorgis, G. Functional characterization of mitochondrial carnitine palmitoyltransferases I and II expressed in the yeast Pichia pastoris (1997), Biochemistry, 36, 5285-5292.
[Brown 1997] Brown, N.F.; Hill, J.K.; Esser, V.; Kirkland, J.L.; Corkey, B.E.; Foster, D.W.; McGarry, J.D. Mouse white adipocytes and 3T3-L1 cells display an anomalous pattern of carnitine palmitoyltransferase (CPT) I isoform expression during differentiation. Inter-tissue and inter-species expression of CPT I and CPT II enzymes (1997), Biochem. J., 327, 225-231.
[Schmidt 1998] Schmidt, I.; Herpin, P. Carnitine palmitoyltransferase I (CPT I) activity and its regulation by malonyl-CoA are modulated by age and cold exposure in skeletal muscle mitochondria from newborn pigs (1998), J. Nutr., 128, 886-893.
[Nic a'Bhaird 1998] Nic a'Bhaird, N.; Yankovskaya, V.; Ramsay, R.R. Active sites residues of beef liver carnitine octanoyltransferase (COT) and carnitine palmitoyltransferase (CPT-II) (1998), Biochem. J., 330, 1029-1036.
[Prip-Buus 1998] Prip-Buus, C.; Cohen, I.; Kohl, C.; Esser, V.; McGarry, J.D.; Girard, J. Topological and functional analysis of the rat liver carnitine palmitoyltransferase 1 expressed in Saccharomyces cerevisiae (1998), FEBS Lett., 429, 173-178.
[Hertel 1999] Hertel, K.; Gellerich, F.N.; Hein, W.; Zierz, S. Kinetic investigation of carnitine palmitoyltransferases in homogenates of human skeletal muscle using L-amino-carnitine and malonyl-CoA (1999), Adv. Exp. Med. Biol., 466, 87-93.
[Jackson 2000] Jackson, V.N.; Cameron, J.M.; Fraser, F.; Zammit, V.A.; Price, N.T. Use of six chimeric proteins to investigate the role of intramolecular interactions in determining the kinetics of carnitine palmitoyltransferase I isoforms (2000), J. Biol. Chem., 275, 19560-19566.
[Masterson 2000] Masterson, C.; Wood, C. Carnitine palmitoyltransferases in pea leaf chloroplasts: partial purification, location, and properties (2000), Can. J. Bot., 78, 328-335.
[Eaton 2001] Eaton, S.; Fukumoto, K.; Paladio Duran, N.; Pierro, A.; Spitz, L.; Quant, P.A.; Bartlett, K. Carnitine palmitoyl transferase I and the control of myocardial beta-oxidation flux (2001), Biochem. Soc. Trans., 29, 245-250.
[Nicot 2001] Nicot, C.; Hegardt, F.G.; Woldegiorgis, G.; Haro, D.; Marrero, P.F. Pig liver carnitine palmitoyltransferase I, with low Km for carnitine and high sensitivity to malonyl-CoA inhibition, is a natural chimera of rat liver and muscle enzymes (2001), Biochemistry, 40, 2260-2266.
[Abo-Hashema 2001] Abo-Hashema, K.A.H.; Cake, M.H.; Lukas, M.A.; Knudsen, J. The interaction of acyl-CoA with acyl-CoA binding protein and carnitine palmitoyltransferase I (2001), Int. J. Biochem. Cell Biol., 33, 807-815.
[Haap 2002] Haap, M.; Thamer, C.; Machann, J.; Tschritter, O.; Loblein, K.; Kellerer, M.; Schick, F.; Jacob, S.; Haring, H.U.; Stumvoll, M. Metabolic characterization of a woman homozygous for the Ser113Leu missense mutation in carnitine palmitoyl transferase II (2002), J. Clin. Endocrinol. Metab., 87, 2139-2143.
[Colquhoun 2002] Colquhoun, A. Gamma-linolenic acid alters the composition of mitochondrial membrane subfractions, decreases outer mitochondrial membrane binding of hexokinase and alters carnitine palmitoyltransferase I properties in the Walker 256 rat tumour (2002), Biochim. Biophys. Acta, 1583, 74-84.
[Nicot 2002] Nicot, C.; Relat, J.; Woldegiorgis, G.; Haro, D.; Marrero, P.F. Pig liver carnitine palmitoyltransferase: chimera studies show that both the N- and C-terminal regions of the enzyme are important for the unusual high malonyl-CoA sensitivity (2002), J. Biol. Chem., 277, 10044-10049.
[McGarry 2000] McGarry, J.D.; Brown, N.F. Reconstitution of purified, active and malonyl-CoA-sensitive rat liver carnitine palmitoyltransferase I: relationship between membrane environment and malonyl-CoA sensitivity (2000), Biochem. J., 349, 179-187.
[Zhu 2003] Zhu, H.; Shi, J.; Treber, M.; Dai, J.; Arvidson, D.N.; Woldegiorgis, G. Substitution of glutamate-3, valine-19, leucine-23, and serine-24 with alanine in the N-terminal region of human heart muscle carnitine palmitoyltransferase I abolishes malonyl CoA inhibition and binding (2003), Arch. Biochem. Biophys., 413, 67-74.
[Dai 2003] Dai, J.; Zhu, H.; Woldegiorgis, G. Leucine-764 near the extreme C-terminal end of carnitine palmitoyltransferase I is important for activity (2003), Biochem. Biophys. Res. Commun., 301, 758-763.
[Price 2003] Price, N.T.; Jackson, V.N.; van der Leij, F.R.; Cameron, J.M.; Travers, M.T.; Bartelds, B.; Huijkman, N.C.; Zammit, V.A. Cloning and expression of the liver and muscle isoforms of ovine carnitine palmitoyltransferase 1: residues within the N-terminus of the muscle isoform influence the kinetic properties of the enzyme (2003), Biochem. J., 372, 871-879.
[Relat 2004] Relat, J.; Nicot, C.; Gacias, M.; Woldegiorgis, G.; Marrero, P.F.; Haro, D. Pig muscle carnitine palmitoyltransferase I (CPTI beta), with low Km for carnitine and low sensitivity to malonyl-CoA inhibition, has kinetic characteristics similar to those of the rat liver (CPTI alpha) enzyme (2004), Biochemistry, 43, 12686-12691.
[Napal 2003] Napal, L.; Dai, J.; Treber, M.; Haro, D.; Marrero, P.F.; Woldegiorgis, G. A single amino acid change (substitution of the conserved Glu-590 with alanine) in the C-terminal domain of rat liver carnitine palmitoyltransferase I increases its malonyl-CoA sensitivity close to that observed with the muscle isoform of the enzyme (2003), J. Biol. Chem., 278, 34084-34089.
[Morillas 2003] Morillas, M.; Gomez-Puertas, P.; Bentebibel, A.; Selles, E.; Casals, N.; Valencia, A.; Hegardt, F.G.; Asins, G.; Serra, D. Identification of conserved amino acid residues in rat liver carnitine palmitoyltransferase I critical for malonyl-CoA inhibition (2003), J. Biol. Chem., 278, 9058-9063.
[Lin 2003] Lin, X.; Odle, J. Changes in kinetics of carnitine palmitoyltransferase in liver and skeletal muscle of dogs (Canis familiaris) throughout growth and development (2003), J. Nutr., 133, 1113-1119.
[Bruce 2007] Bruce, C.R.; Brolin, C.; Turner, N.; Cleasby, M.E.; van der Leij, F.R.; Cooney, G.J.; Kraegen, E.W. Overexpression of carnitine palmitoyltransferase I in skeletal muscle in vivo increases fatty acid oxidation and reduces triacylglycerol esterification (2007), Am. J. Physiol. Endocrinol. Metab., 292, E1231-E1237.
[Bentebibel 2006] Bentebibel, A.; Sebastian, D.; Herrero, L.; Lopez-Vinas, E.; Serra, D.; Asins, G.; Gomez-Puertas, P.; Hegardt, F.G. Novel effect of C75 on carnitine palmitoyltransferase I activity and palmitate oxidation (2006), Biochemistry, 45, 4339-4350.
[Tamaoki 2002] Tamaoki, Y.; Kimura, M.; Hasegawa, Y.; Iga, M.; Inoue, M.; Yamaguchi, S. A survey of Japanese patients with mitochondrial fatty acid beta-oxidation and related disorders as detected from 1985 to 2000 (2002), Brain Dev., 24, 675-680.
[Kuhajda 2007] Kuhajda, F.P.; Ronnett, G.V. Modulation of carnitine palmitoyltransferase-1 for the treatment of obesity (2007), Curr. Opin. Investig. Drugs, 8, 312-317.
[Shin 2006] Shin, E.S.; Cho, S.Y.; Lee, E.H.; Lee, S.J.; Chang, I.S.; Lee, T.R. Positive regulation of hepatic carnitine palmitoyl transferase 1A (CPT1A) activities by soy isoflavones and L-carnitine (2006), Eur. J. Nutr., 45, 159-164.
[Liu 2005] Liu, H.; Zheng, G.; Treber, M.; Dai, J.; Woldegiorgis, G. Cysteine-scanning mutagenesis of muscle carnitine palmitoyltransferase I reveals a single cysteine residue (Cys-305) is important for catalysis (2005), J. Biol. Chem., 280, 4524-4531.
[Doh 2005] Doh, K.O.; Kim, Y.W.; Park, S.Y.; Lee, S.K.; Park, J.S.; Kim, J.Y. Interrelation between long-chain fatty acid oxidation rate and carnitine palmitoyltransferase 1 activity with different isoforms in rat tissues (2005), Life Sci., 77, 435-443.
[Ratheiser 1991] Ratheiser, K.; Schneeweiss, B.; Waldhaeusl, W.; Fasching, P.; Korn, A Nowotny, P.; Rohac, M.; Wolf, H.P.O.: Inhibition by etomoxir of carnitine palmitoyltransferase I reduces hepatic glucose production and plasma lipids in non-insulin-dependent diabetes mellitus (1991), Metabolism, 40, 1185-1190.
[Wolfgang 2006] Wolfgang, M.J.; Kurama, T.; Dai, Y.; Suwa, A.; Asaumi, M.; Matsumoto, S.; Cha, S.H.; Shimokawa, T.; Lane, M.D. The brain-specific carnitine palmitoyltransferase-1c regulates energy homeostasis (2006), Proc. Natl. Acad. Sci. USA, 103, 7282-7287.
[Kuroda 2007] Kuroda, T.; Hirota, H.; Fujio, Y.; Sugiyama, S.; Masaki, M.; Hiramoto, Y.; Shioyama, W.; Okamoto, K.; Hori, M.; Yamauchi-Takihara, K. Carbacyclin induces carnitine palmitoyltransferase-1 in cardiomyocytes via peroxisome proliferator-activated receptor (PPAR) delta independent of the IP receptor signaling pathway (2007), J. Mol. Cell. Cardiol., 43, 54-62.
[Sadana 2007] Sadana, P.; Zhang, Y.; Song, S.; Cook, G.A.; Elam, M.B.; Park, E.A. Regulation of carnitine palmitoyltransferase I (CPT-Ialpha) gene expression by the peroxisome proliferator activated receptor gamma coactivator (PGC-1) isoforms (2007), Mol. Cell. Endocrinol., 267, 6-16.
[Yamazaki 2008] Yamazaki, N.; Matsuo, T.; Kurata, M.; Suzuki, M.; Fujiwaki, T.; Yamaguchi, S.; Terada, H.; Shinohara, Y. Substitutions of three amino acids in human heart/muscle type carnitine palmitoyltransferase I caused by single nucleotide polymorphisms (2008), Biochem. Genet., 46, 54-63.
[Matsuo 2010] Matsuo, T.; Yamamoto, A.; Yamamoto, T.; Otsuki, K.; Yamazaki, N.; Kataoka, M.; Terada, H.; Shinohara, Y. Replacement of C305 in Heart/Muscle-Type Isozyme of Human Carnitine Palmitoyltransferase I with Aspartic Acid and Other Amino Acids (2010), Biochem. Genet., 48, 193-201.
[Akkaoui 2009] Akkaoui, M.; Cohen, I.; Esnous, C.; Lenoir, V.; Sournac, M.; Girard, J.; Prip-Buus, C. Modulation of the hepatic malonyl-CoA-carnitine palmitoyltransferase 1A partnership creates a metabolic switch allowing oxidation of de novo fatty acids (2009), Biochem. J., 420, 429-438.
[Lavarias 2009] Lavarias, S.; Pasquevich, M.Y.; Dreon, M.S.; Heras, H. Partial characterization of a malonyl-CoA-sensitive carnitine O-palmitoyltransferase I from Macrobrachium borellii (Crustacea: Palaemonidae) (2009), Comp. Biochem. Physiol. B, 152, 364-369.
[Morash 2009] Morash, A.J.; Bureau, D.P.; McClelland, G.B. Effects of dietary fatty acid composition on the regulation of carnitine palmitoyltransferase (CPT) I in rainbow trout (Oncorhynchus mykiss) (2009), Comp. Biochem. Physiol. B, 152, 85-93.
[Relat 2009] Relat, J.; Pujol-Vidal, M.; Haro, D.; Marrero, P.F. A characteristic Glu17 residue of pig carnitine palmitoyltransferase 1 is responsible for the low Km for carnitine and the low sensitivity to malonyl-CoA inhibition of the enzyme (2009), FEBS J., 276, 210-218.
[Yao 2008] Yao, D.; Mizuguchi, H.; Yamaguchi, M.; Yamada, H.; Chida, J.; Shikata, K.; Kido, H. Thermal instability of compound variants of carnitine palmitoyltransferase II and impaired mitochondrial fuel utilization in influenza-associated encephalopathy (2008), Hum. Mutat., 29, 718-727.
[Price 2010] Price, N.T.; Jackson, V.N.; Muller, J.; Moffat, K.; Borthwick, K.L.; Orton, T.; Zammit, V.A. Alternative exon usage in the single carnitine palmitoyltransferase 1 (CPT 1) gene of drosophila generates functional diversity in the kinetic properties of the enzyme. Differential expression of alternatively spliced variants in drosophila tissues (2010), J. Biol. Chem., 285, 7857-7865.
[Sharma 2010] Sharma, V.; Abraham, T.; So, A.; Allard, M.; McNeill, J. Functional effects of protein kinases and peroxynitrite on cardiac carnitine palmitoyltransferase-1 in isolated mitochondria (2010), Mol. Cell. Biochem., 337, 223-237.
[Lin 2010] Lin, X.; Shim, K.; Odle, J. Carnitine palmitoyltransferase I control of acetogenesis, the major pathway of fatty acid {beta}-oxidation in liver of neonatal swine (2010), Am. J. Physiol. Regul. Integr. Comp. Physiol., 298, R1435-R1443.
[Violante 2010] Violante, S.; Ijlst, L.; van Lenthe, H.; de Almeida, I.T.; Wanders, R.J.; Ventura, F.V. Carnitine palmitoyltransferase 2: New insights on the substrate specificity and implications for acylcarnitine profiling (2010), Biochim. Biophys. Acta, 1802, 728-732.
[Price 2011] Price, E.R.; Staples, J.F.; Milligan, C.L.; Guglielmo, C.G. Carnitine palmitoyl transferase activity and whole muscle oxidation rates vary with fatty acid substrate in avian flight muscles (2011), J. Comp. Physiol. B, 181, 565-573.
[Hada 2014] Hada, T.; Yamamoto, T.; Yamamoto, A.; Ohkura, K.; Yamazaki, N.; Takiguchi, Y.; Shinohara, Y. Comparison of the catalytic activities of three isozymes of carnitine palmitoyltransferase 1 expressed in COS7 cells (2014), Appl. Biochem. Biotechnol., 172, 1486-1496.
[Violante 2013a] Violante, S.; Ijlst, L.; Ruiter, J.; Koster, J.; van Lenthe, H.; Duran, M.; de Almeida, I.T.; Wanders, R.J.; Houten, S.M.; Ventura, F.V. Substrate specificity of human carnitine acetyltransferase: Implications for fatty acid and branched-chain amino acid metabolism (2013), Biochim. Biophys. Acta, 1832, 773-779.
[Wang 2019] Wang, C.C.; Si, L.F.; Li, W.Y.; Zheng, J.L. A functional gene encoding carnitine palmitoyltransferase 1 and its transcriptional and kinetic regulation during fasting in large yellow croaker (2019), Comp. Biochem. Physiol. B, 231, 26-33 .
[Motlagh 2016] Motlagh, L.; Golbik, R.; Sippl, W.; Zierz, S. Stabilization of the thermolabile variant S113L of carnitine palmitoyltransferase II (2016), Neurol. Genet., 2, e53 .